# poliovirus receptor
KEGG ortholog K06539
Symbol: PVR, NECL5, CD155

Pathways
Virion - Enterovirus (map03263)
Cell adhesion molecules (map04514)
IgSF CAM signaling (map04517)

Functional classification
KEGG Orthology (KO) > Brite Hierarchies > Protein families: signaling and cellular processes > Cell adhesion molecules
KEGG Orthology (KO) > Brite Hierarchies > Protein families: signaling and cellular processes > CD molecules
Cell adhesion molecules > Immunoglobulin superfamily > Nectin family
CD molecules > Proteins

Genes in model organisms
Homo sapiens (human): PVR
Mus musculus (house mouse): Pvr
Rattus norvegicus (rat): Pvr

References
Mendelsohn CL et al. Cellular receptor for poliovirus: molecular cloning, nucleotide sequence, and expression of a new member of the immunoglobulin superfamily. Cell 56:855-65 (1989) PMID:2538245
